4-nitrophenol
Girardinichthys multiradiatus, Comparative Toxicogenomics Database, MeSH C024836

4-nitrophenol results in increased activity of protein:
- ACHE (PMID 9352214)
